Aminoacetonitrile
Rattus norvegicus, Comparative Toxicogenomics Database, MeSH D000607

Interactions in context:
- Aminoacetonitrile inhibits the reaction [Carbon Tetrachloride results in increased expression of AFP protein] (PMID 61145)
- Aminoacetonitrile inhibits the reaction [Carbon Tetrachloride results in increased expression of G6PDX protein] (PMID 61145)
